CYLD
Type: protein
Organism: Homo sapiens
Identifier: Q9NQC7
Protein name: Ubiquitin carboxyl-terminal hydrolase CYLD

Curated causal relations that act on it:
1. CAMK2A (Calcium/calmodulin-dependent protein kinase type II subunit alpha) up-regulates the activity of CYLD by phosphorylation at Ser772 (LFKKIFPsLELNITD), Ser362 (FYTLNGSsVDSQPQS).
  Evidence (PMID 24614225; Homo sapiens, E-18 rat primary hippocampal neuron): NMDA treatment of cultured hippocampal neurons causes recruitment of CYLD, as well as CaMKII, to the postsynaptic density (PSD), as shown by immunoelectron microscopy, […] Purified CaMKII phosphorylates CYLD on at least three residues (S-362, S-418, and S-772 on the human CYLD protein Q9NQC7-1) and promotes its deubiquitinase activity.
2. CAMK2B (Calcium/calmodulin-dependent protein kinase type II subunit beta) up-regulates CYLD by phosphorylation at Ser772 (LFKKIFPsLELNITD), Ser362 (FYTLNGSsVDSQPQS).
  Evidence (PMID 24614225; Homo sapiens): Purified camkii phosphorylates cyld on at least three residues (s-362, s-418, and s-772 on the human cyld protein q9nqc7-1) and promotes its deubiquitinase activity.
3. CAMK2B (Calcium/calmodulin-dependent protein kinase type II subunit beta) up-regulates the activity of CYLD by phosphorylation at Ser418 (TTENRFHsLPFSLTK).
  Evidence (PMID 24614225; Homo sapiens): Purified camkii phosphorylates cyld on at least three residues (s-362, s-418, and s-772 on the human cyld protein q9nqc7-1) and promotes its deubiquitinase activity.
4. CHUK (Inhibitor of nuclear factor kappa-B kinase subunit alpha) up-regulates the activity of CYLD by phosphorylation at Ser441 (GHSPLSLsAQSVMEE), Ser422 (RFHSLPFsLTKMPNT).
  Evidence (PMID 24614225; Homo sapiens, neuron): The phosphorylation of cyld was completely abolished by the combined mutations of the entire serine cluster (m4, lane 5). Similar results were obtained with the ikk holoenzyme (fig. 4c, panel 1), recombinant ikk_ (panel 2), and recombinant ikk_cyld phosphorylation may serve as a mechanism to inactivate its traf2 deubiquitination activity.
5. IKBKB (Inhibitor of nuclear factor kappa-B kinase subunit beta) up-regulates the activity of CYLD by phosphorylation at Ser422 (RFHSLPFsLTKMPNT), Ser441 (GHSPLSLsAQSVMEE).
  Evidence (PMID 24614225; Homo sapiens, neuron): The phosphorylation of cyld was completely abolished by the combined mutations of the entire serine cluster (m4, lane 5). Similar results were obtained with the ikk holoenzyme (fig. 4c, panel 1), recombinant ikk_ (panel 2), and recombinant ikk_cyld phosphorylation may serve as a mechanism to inactivate its traf2 deubiquitination activity.
6. CHUK (Inhibitor of nuclear factor kappa-B kinase subunit alpha) down-regulates the activity of CYLD by phosphorylation at Ser436 (TNGSIGHsPLSLSAQ), Ser444 (PLSLSAQsVMEELNT), Ser432 (KMPNTNGsIGHSPLS), Ser439 (SIGHSPLsLSAQSVM), Ser418 (TTENRFHsLPFSLTK).
  Evidence (PMID 24614225; Homo sapiens, neuron): The phosphorylation of cyld was completely abolished by the combined mutations of the entire serine cluster (m4, lane 5). Similar results were obtained with the ikk holoenzyme (fig. 4c, panel 1), recombinant ikk_ (panel 2), and recombinant ikk_cyld phosphorylation may serve as a mechanism to inactivate its traf2 deubiquitination activity.
  Evidence (PMID 24614225; Homo sapiens, neuron): Thus, serine 418 is phosphorylated in vivo. Cyld phosphorylation may serve as a mechanism to inactivate its traf2 deubiquitination activity.
7. IKBKB (Inhibitor of nuclear factor kappa-B kinase subunit beta) down-regulates the activity of CYLD by phosphorylation at Ser418 (TTENRFHsLPFSLTK), Ser439 (SIGHSPLsLSAQSVM), Ser432 (KMPNTNGsIGHSPLS), Ser444 (PLSLSAQsVMEELNT), Ser436 (TNGSIGHsPLSLSAQ).
  Evidence (PMID 15870263; Homo sapiens, JURKAT cell): In response to cellular stimuli, CYLD undergoes rapid and transient phosphorylation, which is required for signal-induced TRAF2 ubiquitination and activation of downstream signaling events. Interestingly, the CYLD phosphorylation requires IkappaB kinase gamma (IKKgamma) and can be induced by IKK catalytic subunits.
  Evidence (PMID 24614225; Homo sapiens, neuron): Thus, serine 418 is phosphorylated in vivo.Cyld phosphorylation may serve as a mechanism to inactivate its traf2 deubiquitination activity.
  Evidence (PMID 24614225; Homo sapiens, neuron): The phosphorylation of cyld was completely abolished by the combined mutations of the entire serine cluster (m4, lane 5). Similar results were obtained with the ikk holoenzyme (fig. 4c, panel 1), recombinant ikk_ (panel 2), and recombinant ikk_cyld phosphorylation may serve as a mechanism to inactivate its traf2 deubiquitination activity.
8. IKBKE (Inhibitor of nuclear factor kappa-B kinase subunit epsilon) down-regulates the activity of CYLD by phosphorylation at Ser418 (TTENRFHsLPFSLTK).
  Evidence (PMID 19481526; Homo sapiens): CYLD is phosphorylated by IKKε at Ser418. Together, these observations demonstrate that IκB kinaseε-mediated phosphorylation of CYLD at Ser418 inhibits CYLD deubiquitinase activity.
9. IKK-complex (complex: IKBKB, CHUK, IKBKG) down-regulates the activity of CYLD by phosphorylation at Ser418 (TTENRFHsLPFSLTK).
  Evidence (PMID 15870263; Homo sapiens, JURKAT cell): In response to cellular stimuli, CYLD undergoes rapid and transient phosphorylation, which is required for signal-induced TRAF2 ubiquitination and activation of downstream signaling events. Interestingly, the CYLD phosphorylation requires IkappaB kinase gamma (IKKgamma) and can be induced by IKK catalytic subunits.
10. TRIM47 (E3 ubiquitin-protein ligase TRIM47) down-regulates the quantity of CYLD by ubiquitination.
  Evidence (PMID 29291351; Mus musculus, hepatocyte): CYLD is progressively degraded upon interaction with the E3 ligase TRIM47 in proportion to NASH severity